# LDL_assembly
Type: phenotype
Organism: Homo sapiens
Identifier: SIGNOR-PH63

Curated causal relations that act on it:
- APOB (Apolipoprotein B-100) up-regulates LDL_assembly (phenotype) (indirect).
  Evidence (PMID 23721961; Homo sapiens): Apolipoprotein B is a structural protein that is an integral component of chylomicrons, as well as very low density lipoprotein (VLDL), intermediate density lipoprotein (IDL) and low density lipoprotein (LDL) particles.